Signaling with Wnt (Canonical) ( Canonical Wnt signaling pathway Diagram )

Organism: Homo sapiens
Source: INOH (Pathway Commons 12) MI0018527

References, PMID: 15473860

Child pathways:
- Stabilization and accumulation of cytoplasmic beta-catenin (Canonical) ( Canonical Wnt signaling pathway Diagram ) (followed by: )

Steps, following the curated links (steps without a link are placed after those that make their inputs):

1. Translocation
beta-catenin [cytosol] → beta-catenin [nucleus]
Where:
  beta-catenin: family of Homo sapiens CTNNB1; Caenorhabditis elegans wrm-1; Drosophila melanogaster arm; Xenopus laevis ctnnb1.L
References, PMID: 15473860
Next: step 9, step 3

2. Dissociation
Groucho:TCF → Groucho + TCF
Takes place in: nucleus
Where:
  Groucho:TCF = complex of TCF, Groucho
  TCF: family of Homo sapiens TCF7, LEF1, TCF7L2, TCF7L1; Caenorhabditis elegans pop-1; Drosophila melanogaster pan; Xenopus laevis tcf7l1.L
  Groucho: family of Homo sapiens TLE4, TLE3, TLE2, TLE1; Caenorhabditis elegans unc-37; Xenopus laevis tle4.S
References, PMID: 15473860
Follows, from another pathway: Signaling without Wnt (Canonical) ( Canonical Wnt signaling pathway Diagram )
Next: step 9, step 3

3. Binding
beta-catenin + TCF → beta-catenin:TCF {form 1}
Takes place in: nucleus
Where:
  beta-catenin:TCF {form 1} = complex of TCF, beta-catenin
References, PMID: 15473860
Next: step 4

4. Binding
Wnt target gene {form 1} + beta-catenin:TCF {form 1} → beta-catenin:TCF and DNA {form 1}
Takes place in: nucleus
Where:
  Wnt target gene {form 1} = complex of regulatory region of Wnt target gene (IGS_0000036), coding region of Wnt target gene (IMR_0100839)
  beta-catenin:TCF and DNA {form 1} = complex of Wnt target gene {form 1}, beta-catenin:TCF {form 1}
References, PMID: 15473860
Next: step 5, step 8, step 7, step 6

5. Binding
beta-catenin:TCF {form 1} + Pygopus + Legless → Pygopus:Legless:beta-catenin:TCF
Takes place in: nucleus
Where:
  Pygopus: any of PYGO2, PYGO1
  Legless: any of BCL9
  Pygopus:Legless:beta-catenin:TCF = complex of Legless, Pygopus, beta-catenin:TCF {form 1}
References, PMID: 11955446, 15473860, 12015286, 11988739

6. Binding
CBP + beta-catenin → CBP:beta-catenin {form 2}
Takes place in: nucleus
Where:
  CBP: any of EP300, CREBBP
  CBP:beta-catenin {form 2} = complex of beta-catenin, CBP
References, PMID: 10775268, 10769018, 15473860

7. Binding
Brg1 (SMARCA4) + beta-catenin:TCF {form 1} → Brg1:beta-catenin:TCF
Takes place in: nucleus
Where:
  Brg1:beta-catenin:TCF = complex of Brg1 (SMARCA4), beta-catenin:TCF {form 1}
References, PMID: 15473860, 11532957

8. Transcription
Template: coding region of Wnt target gene (IMR_0100839)
Product: transcript of Wnt target gene (IGS_0000037) (RNA)
Takes place in: nucleus
References, PMID: 15473860

9. Binding
beta-catenin + Smad4 + TCF → beta-catenin:TCF:Smad4 {form 1}
Takes place in: nucleus
Where:
  Smad4: any of SMAD4
  beta-catenin:TCF:Smad4 {form 1} = complex of beta-catenin, TCF, Smad4
References, PMID: 14755243, 10693808, 10890911, 15292219
Next: step 10

10. Binding
beta-catenin:TCF:Smad4 {form 1} + Wnt and TGF-beta target gene {form 2} → beta-catenin:TCF and DNA {form 3}
Takes place in: nucleus
Where:
  Wnt and TGF-beta target gene {form 2} = complex of coding region of Wnt and TGF-beta target gene (IMR_0100839), regulatory region of Wnt and TGF-beta target gene (IGS_0000036)
  beta-catenin:TCF and DNA {form 3} = complex of Wnt and TGF-beta target gene {form 2}, beta-catenin:TCF:Smad4 {form 1}
References, PMID: 14755243, 10693808, 10890911, 15292219
Next: step 11

11. Transcription
Template: coding region of Wnt and TGF-beta target gene (IMR_0100839)
Product: transcript of Wnt and TGF-beta target gene (IGS_0000037) (RNA)
Takes place in: nucleus
References, PMID: 14755243, 10693808, 10890911, 15292219

12. Binding
Wnt {palmitoylated} [extracellular] + Arrow/LRP5/6 [integral component of plasma membrane] + Frizzled [integral component of plasma membrane] → Wnt:Frizzled:Arrow/LRP5/6 [plasma membrane]
Where:
  Wnt: family of Homo sapiens WNT10A, WNT1, WNT5B, WNT7A, WNT8A, WNT11, WNT10B, WNT7B, WNT4, WNT3A, WNT3, WNT9B, WNT9A, WNT8B, WNT2B, WNT2, WNT16, WNT5A, WNT6; Caenorhabditis elegans mom-2; Drosophila melanogaster wg
  Arrow/LRP5/6: family of Homo sapiens LRP6, LRP5; Drosophila melanogaster arr
  Frizzled: family of Homo sapiens O16147, FZD9, FZD7, FZD1, FZD8, FZD2, FZD10, FZD5, FZD4, FZD3, FZD6; Drosophila melanogaster fz2
  Wnt:Frizzled:Arrow/LRP5/6 = complex of Arrow/LRP5/6, Frizzled, Wnt {palmitoylated}
References, PMID: 15473860, 12205098, 8717036, 11029008, 11029007, 11029006
Follows, from another pathway: Wnt secretory pathway (Canonical) ( Canonical Wnt signaling pathway Diagram )

Members (sub-pathways included) (62): APC, AXIN1, AXIN2, BCL9, CREBBP, CSNK1E, CTNNB1, DVL1, DVL1P1, DVL2, DVL3, EP300, FRAT1, FRAT2, FZD1, FZD10, FZD2, FZD3, FZD4, FZD5, FZD6, FZD7, FZD8, FZD9, GSK3B, IGS_0000036, IGS_0000037, IMR_0100839, LEF1, LRP5, LRP6, O16147, PYGO1, PYGO2, SMAD4, SMARCA4, TCF7, TCF7L1, TCF7L2, TLE1, TLE2, TLE3, TLE4, WNT1, WNT10A, WNT10B, WNT11, WNT16, WNT2, WNT2B, WNT3, WNT3A, WNT4, WNT5A, WNT5B, WNT6, WNT7A, WNT7B, WNT8A, WNT8B, WNT9A, WNT9B
Drosophila melanogaster genes: Apc, Axn, arm, arr, dsh, fz2, pan, wg
Xenopus laevis genes: apc.L, axin1.L, csnk1e.L, ctnnb1.L, frat2.S, tcf7l1.L, tle4.S
Caenorhabditis elegans genes: apr-1, mom-2, pop-1, unc-37, wrm-1